Equation: methanethiol + S-adenosyl-L-methionine = dimethyl sulfide + S-adenosyl-L-homocysteine + H(+)
Participants:
- methanethiol: CHEBI:16007; formula CH4S, charge 0; SMILES CS
- S-adenosyl-L-methionine [S-adenosyl-L-methionine zwitterion]: CHEBI:59789; formula C15H23N6O5S, charge 1; SMILES C[S+](CC[C@H]([NH3+])C(=O)[O-])C[C@H]1O[C@@H](n2cnc3c(N)ncnc32)[C@H](O)[C@@H]1O
- dimethyl sulfide: CHEBI:17437; formula C2H6S, charge 0; SMILES CSC
- S-adenosyl-L-homocysteine [S-adenosyl-L-homocysteine zwitterion]: CHEBI:57856; formula C14H20N6O5S, charge 0; SMILES Nc1ncnc2c1ncn2[C@@H]1O[C@H](CSCC[C@H]([NH3+])C(=O)[O-])[C@@H](O)[C@H]1O
- H(+) [hydron]: CHEBI:15378; formula H, charge 1; SMILES [H+]
Reaction SMILES (left to right): CS.C[S+](CC[C@H]([NH3+])C(=O)[O-])C[C@H]1O[C@@H](N2C=NC3=C2N=CN=C3N)[C@H](O)[C@@H]1O>>CSC.NC1=NC=NC2=C1N=CN2[C@@H]1O[C@H](CSCC[C@H]([NH3+])C(=O)[O-])[C@@H](O)[C@H]1O.[H+]
Status: approved, chemically balanced.

Enzymes curated in Swiss-Prot (6 proteins, 5 organisms):
- Bradyrhizobium diazoefficiens (strain JCM 10833 / BCRC 13528 / IAM 13628 / NBRC 14792 / USDA 110): mddA2 (Q89I98; experimental; PMID:25807229); mddA1 (Q89V40; experimental; PMID:25807229)
- Crocosphaera subtropica (strain ATCC 51142 / BH68) (Cyanothece sp. (strain ATCC 51142)): mddA (B1WZQ6; experimental; PMID:25807229)
- Mycobacterium tuberculosis (strain ATCC 25618 / H37Rv): mddA (O05883; experimental; PMID:25807229)
- Pseudomonas deceptionensis: mddA (A0A0F6P9C0; experimental; PMID:25807229)
- Pseudomonas sp. (strain GM41(2012)): mddA (W6VBF4; experimental; PMID:25807229)

Literature: PMID:25807229

Enzyme classification: EC 2.1.1.334, methanethiol S-methyltransferase
Cross-references: MetaCyc RXN-17813; KEGG R11546
Rhea entry RHEA:50428.
